Caption: The main cholesterol synthesis pathway is highlighted in grey. The impact of statin inhibition of HMG-CoA reductase, the rate limiting step of cholesterol synthesis, is shown. Statins limit production of cholesterol and isoprenoid intermediates (FPP, GGPP). The latter are responsible for post-translational modification of a number of proteins including those of the small G protein family (Ras, Rho, Rac). The potential roles of isoprenoid- and cholesterol-dependent changes in modulating cardiac myocyte function are listed. From the present study, bold text indicates established effects, whereas grey text denotes effects which have been eliminated. ROS reactive oxygen species (which reduce bioavailable NO); PP phosphatase; AC adenylyl cyclase. See for detailed mechanisms and references.
Paper: Caveolin Contributes to the Modulation of Basal and β-Adrenoceptor Stimulated Function of the Adult Rat Ventricular Myocyte by Simvastatin: A Novel Pleiotropic Effect. Sara D. Pugh, et al. PLoS One. 2014;9(9):e106905. PMC4161364, F10
Pathway figure: Caveolin Contributes to the Modulation of Basal and Beta-Adrenoceptor Stimulated Function of the Adult Rat Ventricular Myocyte by Simvastatin: A Novel Pleiotropic Effect
